(Gal)4 (GlcNAc)5 (Man)3 (Neu5Ac)2
KEGG glycan G09961

[Properties]
- Mass: 2751.5
- Composition: (Gal)4 (GlcNAc)5 (Man)3 (Neu5Ac)2

[Cross-references]
- CCSD
- GlyTouCan: G50734LV
- JCGGDB: JCGG-STR015065
